RHEA:63356: oxazoline dehydrogenase

Enzyme classification: EC 1.3.3.16, oxazoline dehydrogenase
Equation: (1S,4R)-2-(C-substituted-aminomethyl)-4-acyl-2-thiazoline-[protein] + O2 = (S)-2-(C-substituted-aminomethyl)-4-acyl-1,3-thiazole-[protein] + H2O2
Participants:
- (1S,4R)-2-(C-substituted-aminomethyl)-4-acyl-2-thiazoline-[protein]: GENERIC:16320; reactive part (1S,4R)-2-(C-substituted-aminomethyl)-4-acyl-2-thiazoline residue (CHEBI:145824)
- O2 [dioxygen]: CHEBI:15379; formula O2, charge 0; SMILES O=O
- (S)-2-(C-substituted-aminomethyl)-4-acyl-1,3-thiazole-[protein]: GENERIC:16321; reactive part (S)-2-(C-substituted-aminomethyl)-4-acyl-1,3-thiazole residue (CHEBI:145825)
- H2O2 [hydrogen peroxide]: CHEBI:16240; formula H2O2, charge 0; SMILES OO
Reaction SMILES (left to right): *N[C@@H](*)C1=N[C@H](C(*)=O)CS1.O=O>>*N[C@@H](*)C1=NC(C(*)=O)=CS1.[H]OO[H]
Status: approved, chemically balanced.
Cross-references: MetaCyc RXN-21189

Literature: PMID:8895467, PMID:30661981, PMID:27841750, PMID:15883371
